Pathway figure: Circadian Redox and Metabolic Oscillations in Mammalian Systems
Paper: Circadian Redox and Metabolic Oscillations in Mammalian Systems. John S. O'Neill, et al. Antioxid Redox Signal. 2014 Jun 20;20(18):2966-2981. PMC4038991, FIG. 4.
Automatic matches of the figure's words to Homo sapiens gene names (unchecked): PER3, PER1, PER2, CLOCK, CRY1, CRY2, BMAL1, NPAS2, NAMPT, PDE1B

Caption: A general model for mammalian cellular circadian timekeeping. Circadian timekeeping is functionally distributed within the cell's metabolic and signaling networks (top level) and persists in the absence of nascent gene expression, as in erythrocytes. In most (nucleated) cells however, the timing information sustained within this distributed network is communicated through phase-dependent regulation of protein activity, stability, and localization as observed, for example, in the canonical “clock protein” transcription factors (middle level). These act as coincidence-detecting substrate effectors that effectively “read” changes in the cytosolic network state over time, and “write” it into changes in nuclear chromatin structure and gene expression (lower level). Rhythmic modulation of chromatin structure by “clock proteins” facilitates co-ordinated temporal regulation of downstream gene expression circuits, including their own cognate clock gene promoters, resulting in signal amplification. Signal-to-noise is further increased by phase-specific protein and mRNA degradation, which imparts directionality to the circadian cycle. Rhythmic modulation of “clock-controlled genes” facilitates co-ordinated temporal regulation of physiology, and feeds forward into metabolic/signaling networks (dotted curved arrows), modulating expression of some component mechanisms, for example, rhythmic NAMPT expression facilitates rhythmic activity of the NAD+ salvage pathway (), PDE1B degrades cAMP and affects rhythmic amplitude (). The circadian state of the signaling network modulates communication with local and distant targets, while selectively and temporally gating the capacity of relevant extracellular signals to modulate circadian phase (solid horizontal arrows at top represent signaling over the plasma membrane). cAMP, cyclic AMP; NAMPT, nicotinamide phosphoribosyltransferase; PDE, phosphodiesterase.
